Pathway: glycolysis
Organism: Stutzerimonas stutzeri (Pseudomonas stutzeri)

Class: Carbohydrate degradation

Sub-pathway: D-glyceraldehyde 3-phosphate and glycerone phosphate from D-glucose
Step 4 of 4: Fructose-bisphosphate aldolase, gene fba, UniProt O87796, EC 4.1.2.13
  beta-D-fructose 1,6-bisphosphate = D-glyceraldehyde 3-phosphate + dihydroxyacetone phosphate [RHEA:14729]
  Cofactors: Zn(2+)
